Pathway figure: Molecular Pathways: Turning Proteasomal Protein Degradation into a Unique Treatment Approach
Paper: Molecular Pathways: Turning Proteasomal Protein Degradation into a Unique Treatment Approach. Sebastian Stintzing, et al. Clin Cancer Res. ;20(12):3064-3070. PMC4703318, F1
Candidate Homo sapiens genes, from OCR of the figure and alias matching: FAF1, CTNNB1, FBXW7, HIF1A, XIAP

Caption: Inhibitors of the UPS targeting proteins involved in the intracellular circuits of carcinogenesis.FAF1 = Fas associated factor 1; SCF = Skp-Cullin-F-box, FBXW7 = F-box and WD repeat domain containing 7, p27Kip1 = cyclin-dependent kinase inhibitor 1B, c-Myc = Myc proto-oncogene protein, USP = ubiquitin-specific-processing protease, HAUSP = herpesvirus-associated ubiquitin-specific protease, Hdm2 = human double minute 2 homolog, p53 = tumor suppressor p53, Mcl-1 = induced myeloid leukemia cell differentiation protein, AP = apoptosis protein, XIAP = X-linked inhibitor of apoptosis protein, cIAP = cellular inhibitor of apoptosis protein, NF-κB = nuclear factor κB; IκB = inhibitor of nuclear factor κB, DUB = de-ubiquitinase, BRCA1 = breast cancer 1, early onset, HIF1α = hypoxia-inducible factor 1-alpha, FANC = Fanconi anemia (FA) pathway, VHL = von Hippel Lindau tumor suppressor, RAD6 = ubiquitin-conjugating enzyme E2 B
